Rpl7: innate immunity interactions
Curated in InnateDB. Organism: Mus musculus.

Eed interacts with Rpl7 (physical association). coimmunoprecipitation, stem cell, embryo, PMID 24457600; affinity chromatography technology, PMID 24457600